Regulon: LiuR2 regulon
Species: Rhodoferax ferrireducens DSM 15236
Database: RegPrecise 3
Biological process: Acyclic terpenes degradation
Regulator family: MerR
Regulator locus tag: Rfer_2820
Regulog: LiuR2 - Comamonadaceae
Regulator type: Transcription factor
Regulation mode: repressor
Size: 7 genes in 2 operons
Method: comparative genomics reconstruction; positions are relative to the first gene's start codon

Regulated operons:
- Rfer_2819-liuR2. Site: GGTGACGTTAACGTCAAC at -127 (score 5.6). Genes: Rfer_2819: Sterol carrier family protein; liuR2 (Rfer_2820): Predicted transcriptional regulator LiuR of leucine degradation pathway, MerR family.
- atuC-atuD-atuE-atuF-Rfer_2814. Site: GTTGACGTTAACGTCACC at -57 (score 5.6). Genes: atuC (Rfer_2818): Geranyl-CoA carboxylase carboxyl transferase subunit; atuD (Rfer_2817): Isovaleryl-CoA dehydrogenase (EC 1.3.99.10); atuE (Rfer_2816): Isohexenylglutaconyl-CoA hydratase; atuF (Rfer_2815): Methylcrotonyl-CoA carboxylase biotin-containing subunit (EC 6.4.1.4); Rfer_2814: protein of unknown function DUF849.
